# The Bacteriophage Holin-2 (BPH2) Family (TC 1.E.71)

Transporter Classification Database family. Class 1: Channels/Pores; subclass 1.E: Holins.

The Bacteriophage Holin-2 (BPH2) Family

This family consists of many protein that are recognized as being within a holin family. They are of about 90 - 110 aas in size with 2 TMSs.